MNXR202484: reaction in the MetaNetX namespace

Reaction: NADH + (2S)-5,5-dimethyl-2,3,4,5-tetrahydropyridine-2,6-dicarboxylate + 2 H(+) = (6S)-3,3-dimethylpiperidine-2,6-dicarboxylate + NAD(+)
Mass and charge balanced.
Compounds:
- NADH (MNXM10; chebi:57945), C21H27N7O14P2, charge -2, SMILES NC(=O)C1=CN([C@@H]2O[C@H](COP(=O)([O-])OP(=O)([O-])OC[C@H]3O[C@@H](N4C=NC5=C4N=CN=C5N)[C@H](O)[C@@H]3O)[C@@H](O)[C@H]2O)C=CC1
- (2S)-5,5-dimethyl-2,3,4,5-tetrahydropyridine-2,6-dicarboxylate (MNXM1378563; chebi:194020), C9H11NO4, charge -2, SMILES CC1(C)CC[C@@H](C(=O)[O-])N=C1C(=O)[O-]
- H(+) (MNXM1; mnx:PROTON), H, charge 1, SMILES [H+]
- (6S)-3,3-dimethylpiperidine-2,6-dicarboxylate (MNXM1378564; chebi:194025), C9H14NO4, charge -1, SMILES CC1(C)CC[C@@H](C(=O)[O-])[NH2+]C1C(=O)[O-]
- NAD(+) (MNXM8; chebi:57540), C21H26N7O14P2, charge -1, SMILES NC(=O)C1=CC=C[N+]([C@@H]2O[C@H](COP(=O)([O-])OP(=O)([O-])OC[C@H]3O[C@@H](N4C=NC5=C4N=CN=C5N)[C@H](O)[C@@H]3O)[C@@H](O)[C@H]2O)=C1

The same reaction in each source database:
- Rhea 76583: (2S)-5,5-dimethyl-2,3,4,5-tetrahydropyridine-2,6-dicarboxylate + NADH + 2 H(+) = (6S)-3,3-dimethylpiperidine-2,6-dicarboxylate + NAD(+)
